Organism: Shewanella sediminis (strain HAW-EB3)

Sub-pathway: L-glutamate and succinate from L-arginine
Step 2 of 5: N-succinylarginine dihydrolase, gene astB (Ssed_2842), UniProt A8FX76, EC 3.5.3.23
  N(2)-succinyl-L-arginine + 2 H2O + 2 H(+) = N(2)-succinyl-L-ornithine + 2 NH4(+) + CO2 [RHEA:19533]
  Function: Catalyzes the hydrolysis of N(2)-succinylarginine into N(2)-succinylornithine, ammonia and CO(2).
  Evidence for the pathway: by sequence model
Step 4 of 5: N-succinylglutamate 5-semialdehyde dehydrogenase, gene astD (Ssed_0811), UniProt A8FRE9, EC 1.2.1.71
  N-succinyl-L-glutamate 5-semialdehyde + NAD(+) + H2O = N-succinyl-L-glutamate + NADH + 2 H(+) [RHEA:10812]
  Function: Catalyzes the NAD-dependent reduction of succinylglutamate semialdehyde into succinylglutamate.
  Evidence for the pathway: by sequence model
Step 5 of 5: Succinylglutamate desuccinylase, gene astE (Ssed_2330), UniProt A8FVR6, EC 3.5.1.96
  N-succinyl-L-glutamate + H2O = L-glutamate + succinate [RHEA:15169]
  Cofactors: Zn(2+)
  Function: Transforms N(2)-succinylglutamate into succinate and glutamate.
  Evidence for the pathway: by sequence model

Pathway: L-arginine degradation via AST pathway (amino-acid degradation) in Shewanella sediminis (strain HAW-EB3).
